Organism: Sulfolobus acidocaldarius (strain ATCC 33909 / DSM 639 / JCM 8929 / NBRC 15157 / NCIMB 11770)

Sub-pathway: geranylgeranyl diphosphate from farnesyl diphosphate and isopentenyl diphosphate
Step 1 of 1: Geranylgeranyl diphosphate synthase, gene gds (Saci_0092), UniProt P39464, EC 2.5.1.29
  isopentenyl diphosphate + (2E,6E)-farnesyl diphosphate = (2E,6E,10E)-geranylgeranyl diphosphate + diphosphate [RHEA:17653] PMID:8182085
  Cofactors: Mg(2+)
  Function: Catalyzes the condensation of isopentenyl pyrophosphate with the allylic pyrophosphates to yield geranylgeranyl diphosphate (GGPP) which is a precursor of the ether-linked lipids. It is able to use dimethylallyl diphosphate (DMAPP), geranyl diphosphate (GPP), and (all-E)-geranyl diphosphate (E-FPP) as an allylic substrate.

Pathway: geranylgeranyl diphosphate biosynthesis (isoprenoid biosynthesis) in Sulfolobus acidocaldarius (strain ATCC 33909 / DSM 639 / JCM 8929 / NBRC 15157 / NCIMB 11770).
